Organism: Shewanella oneidensis (strain ATCC 700550 / JCM 31522 / CIP 106686 / LMG 19005 / NCIMB 14063 / MR-1)

Member: Phosphomethylpyrimidine synthase, gene thiC (SO_2445), UniProt Q8EED7, EC 4.1.99.17
  5-amino-1-(5-phospho-beta-D-ribosyl)imidazole + S-adenosyl-L-methionine = 4-amino-2-methyl-5-(phosphooxymethyl)pyrimidine + CO + 5'-deoxyadenosine + formate + L-methionine + 3 H(+) [RHEA:24840]
  Cofactors: [4Fe-4S] cluster
  Function: Catalyzes the synthesis of the hydroxymethylpyrimidine phosphate (HMP-P) moiety of thiamine from aminoimidazole ribotide (AIR) in a radical S-adenosyl-L-methionine (SAM)-dependent reaction.
  Evidence for the pathway: by sequence model
Member: Thiazole synthase, gene thiG (SO_2441), UniProt Q8EEE1, EC 2.8.1.10
  [ThiS sulfur-carrier protein]-C-terminal-Gly-aminoethanethioate + 2-iminoacetate + 1-deoxy-D-xylulose 5-phosphate = [ThiS sulfur-carrier protein]-C-terminal Gly-Gly + 2-[(2R,5Z)-2-carboxy-4-methylthiazol-5(2H)-ylidene]ethyl phosphate + 2 H2O + H(+) [RHEA:26297]
  Location: Cytoplasm
  Evidence for the pathway: by sequence model
Member: tRNA sulfurtransferase, gene thiI (SO_1531), UniProt Q8EGR4, EC 2.8.1.4
  [ThiI sulfur-carrier protein]-S-sulfanyl-L-cysteine + a uridine in tRNA + 2 reduced [2Fe-2S]-[ferredoxin] + ATP + H(+) = [ThiI sulfur-carrier protein]-L-cysteine + a 4-thiouridine in tRNA + 2 oxidized [2Fe-2S]-[ferredoxin] + AMP + diphosphate [RHEA:24176]
  [ThiS sulfur-carrier protein]-C-terminal Gly-Gly-AMP + S-sulfanyl-L-cysteinyl-[cysteine desulfurase] + AH2 = [ThiS sulfur-carrier protein]-C-terminal-Gly-aminoethanethioate + L-cysteinyl-[cysteine desulfurase] + A + AMP + 2 H(+) [RHEA:43340]
  Location: Cytoplasm
  Evidence for the pathway: by sequence model

Pathway: thiamine diphosphate biosynthesis (cofactor biosynthesis) in Shewanella oneidensis (strain ATCC 700550 / JCM 31522 / CIP 106686 / LMG 19005 / NCIMB 14063 / MR-1).
